# putative sulfotransferase
KEGG ortholog K18571
Symbol: cmmSu
EC: 2.8.2.-

Reactions catalysed
  3'-Phosphoadenylyl sulfate + OA-6129 B1 <=> Adenosine 3',5'-bisphosphate + OA-6129 C (R10751)

Pathways
  Carbapenem biosynthesis (map00332)
  Biosynthesis of secondary metabolites (map01110)

Cross-references
  COG: COG4424

References
  Li R et al. Identification and characterization of the carbapenem MM 4550 and its gene cluster in Streptomyces argenteolus ATCC 11009. Chembiochem 15:320-31 (2014) doi:10.1002/cbic.201300319
